Reaction: O2 + Reduced ferredoxin + 11-Deoxycortisol <-> H2O + Oxidized ferredoxin + Cortisol (SABIO-RK)